trans,trans-hex-2,4-enoyl-coa (cpd16645) in ModelSEED biochemistry

Formed in:
- ATP + CoA + sorbate <=> PPi + AMP + trans,trans-hex-2,4-enoyl-coa (rxn12292)
Consumed in:
- H2O + trans,trans-hex-2,4-enoyl-coa <=> trans-3-hydroxyhex-4-enoyl-coa (rxn12289)